One subsystem of iZ_1308, a genome-scale metabolic model of Escherichia coli O157:H7 str. EDL933: 1 reaction and 2 genes.

1. Glutamate synthase (NADPH), EC 1.4.1.13
   2-Oxoglutarate + L-Glutamine + H+ + NADPH -> 2 L-Glutamate + NADP+  (cytosol)
   Genes: gltB and gltD
   Rhea 15503, 15501; KEGG R00114; MetaNetX MNXR100291

Genes: gltB, gltD

Subsystem: Glutamate metabolism